Pathway figure: uMSC-EVs alleviated pulmonary fibrosis by inhibiting myofibroblast differentiation
Paper: Extracellular vesicles derived from umbilical cord mesenchymal stromal cells alleviate pulmonary fibrosis by means of transforming growth factor-β signaling inhibition. Liyan Shi, et al. Stem Cell Res Ther. 2021;12:230. PMC8041243, F8
Text mining of the figure suggests these Homo sapiens genes: TGFBR2, TGFB1, TGFB2, TGFB3

Caption: uMSC-EVs alleviated pulmonary fibrosis by inhibiting myofibroblast differentiation. MiR-21 and miR-23 carried by uMSC-EVs might inhibit the differentiation of fibroblasts into myofibroblasts by downregulating the expression of TGF-β 2 and TGF-β R2 in the TGF-β signaling pathway
